L-aspartate + NADPH + O2 = N-hydroxy-L-aspartate + NADP(+) + H2O
Rhea reaction RHEA:69020

Left side:
- L-aspartate [L-aspartate(1−)]: CHEBI:29991; formula C4H6NO4, charge -1; SMILES [NH3+][C@@H](CC(=O)[O-])C(=O)[O-]
- NADPH [NADPH(4−)]: CHEBI:57783; formula C21H26N7O17P3, charge -4; SMILES NC(=O)C1=CN([C@@H]2O[C@H](COP(=O)([O-])OP(=O)([O-])OC[C@H]3O[C@@H](n4cnc5c(N)ncnc54)[C@H](OP(=O)([O-])[O-])[C@@H]3O)[C@@H](O)[C@H]2O)C=CC1
- O2 [dioxygen]: CHEBI:15379; formula O2, charge 0; SMILES O=O
Right side:
- N-hydroxy-L-aspartate: CHEBI:180679; formula C4H5NO5, charge -2; SMILES O=C([O-])C[C@H](NO)C(=O)[O-]
- NADP(+) [NADP(3−)]: CHEBI:58349; formula C21H25N7O17P3, charge -3; SMILES NC(=O)c1ccc[n+]([C@@H]2O[C@H](COP(=O)([O-])OP(=O)([O-])OC[C@H]3O[C@@H](n4cnc5c(N)ncnc54)[C@H](OP(=O)([O-])[O-])[C@@H]3O)[C@@H](O)[C@H]2O)c1
- H2O [water]: CHEBI:15377; formula H2O, charge 0; SMILES O
Reaction SMILES (left to right): [NH3+][C@@H](CC(=O)[O-])C(=O)[O-].NC(=O)C1=CN([C@@H]2O[C@H](COP(=O)([O-])OP(=O)([O-])OC[C@H]3O[C@@H](N4C=NC5=C4N=CN=C5N)[C@H](OP(=O)([O-])[O-])[C@@H]3O)[C@@H](O)[C@H]2O)C=CC1.O=O>>O=C([O-])C[C@H](NO)C(=O)[O-].NC(=O)C1=CC=C[N+]([C@@H]2O[C@H](COP(=O)([O-])OP(=O)([O-])OC[C@H]3O[C@@H](N4C=NC5=C4N=CN=C5N)[C@H](OP(=O)([O-])[O-])[C@@H]3O)[C@@H](O)[C@H]2O)=C1.[H]O[H]
Status: approved, chemically balanced.
Cross-references: MetaCyc RXN-22529; KEGG R12908
Comment: RHEA:69020 part of RHEA:69008

Literature: PMID:26689788, PMID:30120394
